OR2J3 (olfactory receptor, family 2, subfamily J, member 3)
Signalling relations curated in SPIKE. Organism: Homo sapiens.

Member of: Olfactory receptors-F2 (family)